Compound: RCl
KEGG compound C01334

[Properties]
Formula: ClR

[Reactions]
Hydrogen peroxide + Alkane + Hydrochloric acid <=> RCl + 2 H2O (R00052, EC 1.11.1.10)

[Comment]
Generic compound in reaction hierarchy

[Cross-references]
PubChem: 4542
